A tailoring enzyme of natural product biosynthesis.

Organism: Aspergillus stellatus
Cluster: anditomin (MIBiG BGC0002612)
Cofactors: FAD

Reaction 1: oxidation, ring expansion. Baeyer-Villiger oxidation of meroterpenoid intermediate in the anditomin biosynthetic pathway.
  CC1(C)C(=O)C=C[C@@]2(C)C1CC[C@@]13C[C@@]4(C)C(=O)[C@H]5C(=O)OC[C@]51[C@@](C)(CC23)C4=O => CC1(C)OC(=O)C=C[C@@]2(C)C1CC[C@@]13C[C@@]4(C)C(=O)[C@H]5C(=O)OC[C@]51[C@@](C)(CC23)C4=O (Conversion of andiconin to andilesin D by introduction of a lacton ring..) [intermediate]
  reaction SMARTS: [#6@@]123/[#6]/[#6@@]4(-[#6])-[#6](=[#8])-[#6@@]5\[#6](=[#8])-[#8]-[#6]\[#6@@]-1-5-[#6@](\[#6])(-[#6]-4=[#8])-[#6]-[#6]-2-[#6@]1(/[#6])-[#6](-[#6@@](-[#6](-[#6]=[#6]-1)=[#8])(\[#6])/[#6])-[#6]-[#6]-3>>[#6@@]123/[#6]/[#6@@]4(-[#6])-[#6](=[#8])-[#6@@]5\[#6](=[#8])-[#8]-[#6]\[#6@@]-1-5-[#6@](\[#6])(-[#6]-4=[#8])-[#6]-[#6]-2-[#6@]1(/[#6])-[#6](-[#6@@](-[#8]-[#6](=[#8])-[#6]=[#6]-1)(\[#6])/[#6])-[#6]-[#6]-3
  evidence: Heterologous expression; doi:10.1021/ja508127q

References: doi:10.1021/ja508127q

The enzyme is AndJ, FAD-dependent Baeyer-Villiger monooxygenase (MITE MITE0000357; uniprot A0A097ZPG2, genpept BAP81864.1).